Map1lc3b: innate immunity interactions
Curated in InnateDB. Organism: Mus musculus.

- FOXO3 interacts with Map1lc3b (physical association; Map1lc3b dna). chromatin immunoprecipitation assay, skeletal muscle myoblast, myoblast cell line, PMID 18054316
- Sqstm1 interacts with Map1lc3b (physical association). coimmunoprecipitation, hepatocyte, liver, PMID 18083104